Pathway figure: DUBs in the p53 pathway, NFKB signaling pathway and RAS/RAF/MEK/ERK pathway in HNSCC
Paper: Effect of deubiquitinases in head and neck squamous cell carcinoma (Review). Jiahui Wang, et al. Oncol Lett. 2025 Jun;29(6). PMC12056481, F2
Possible Homo sapiens genes, matched automatically to the figure's text: USP7, EGFR, USP4, CYLD, USP28, MDM2, USP10

Caption: Roles of DUBs in the p53 pathway, NF-κB signaling pathway and RAS/RAF/MEK/ERK pathway in HNSCC. p53 signaling pathway: When stimulated by cellular stress or DNA damage, a sequence of phosphorylation events activates p53. USP7 is a key regulator of the p53 pathway, which deubiquitinates MDM2, increasing the intracellular level of MDM2, which in turn downregulates p53. NF-κB signaling pathway: In the canonical pathway, the IKK complex is activated and induces phosphorylation of IKK-β; subsequently, IKK-β phosphorylates IkB-α, causing its ubiquitination and degradation by the 26S proteome. Next, the p65/p50 dimer is released and enters the nucleus to turn on the downstream target genes. Mechanistically, CYLD can interfere with the NF-kB signaling pathway through deubiquitination of TRAF2 or Bcl-3, while USP4 represses NF-κB activation by interacting and deubiquitinating with RIP1. RAS/RAF/MEK/ERK pathway: When extracellular signals stimulate the cell, RAS recruits the RAF kinase for activation, and then RAF continues to activate downstream MEK and ERK, and eventually delivers cell proliferation and differentiation signals to the nucleus. USP28 deubiquitinates FBWX7, and increases ubiquitination and degradation of B-RAF, thereby enhancing the stability of RAF family members. DUBs, deubiquitinating enzymes; NF-κB, nuclear factor κB; HNSCC, head and neck squamous cell carcinoma; UPS, ubiquitin-proteasome system; USPs, ubiquitin-specific proteases; MdM2, mouse double minute 2; NEMO, NF-κB essential modifier; CYLD, lysine 63 deubiquitinase; TRAF2, TNF receptor-associated factor 2; RIP1, receptor-interacting protein 1; RAS, Rat sarcoma; RAF, rapidly accelerated fibrosarcoma; MEK, mitogen-activated protein kinase kinase; ERK, extracellular signal-regulated kinase; EGFR, epidermal growth factor receptor; RTKs, receptor tyrosine kinases; FBXW7, F-box and WD repeat domain containing 7
